MNXR185571: protein-N(pi)-phosphohistidine--galactitol phosphotransferase

Reaction: galactitol (MNXM1233) [side 1] + H(+) (MNXM1) [side 2] + N(pros)-phospho-L-histidine residue (MNXM726468) [side 2] = Protein-Histidines (MNXM680853) [side 2] + galactitol 1-phosphate (MNXM731248) [side 2]
Mass and charge balanced. Transport between compartments.
Compounds:
- galactitol (MNXM1233; chebi:16813), C6H14O6, charge 0, SMILES OC[C@@H](O)[C@H](O)[C@H](O)[C@@H](O)CO
- H(+) (MNXM1; mnx:PROTON), H, charge 1, SMILES [H+]
- N(pros)-phospho-L-histidine residue (MNXM726468; chebi:64837), C6H6N3O4P*2, charge -2, SMILES [*]N[C@@H](CC1=CN=CN1P(=O)([O-])[O-])C([*])=O
- Protein-Histidines (MNXM680853; seedM:cpd27934), C6H8N3O*2, charge 1, SMILES [*][NH2+][C@@H](CC1=CNC=N1)C([*])=O
- galactitol 1-phosphate (MNXM731248; chebi:60083), C6H13O9P, charge -2, SMILES O=P([O-])([O-])OC[C@H](O)[C@@H](O)[C@@H](O)[C@H](O)CO
EC numbers: 2.7.1.200 (protein-N(pi)-phosphohistidine--galactitol phosphotransferase)

The same reaction in each source database:
- ModelSEED rxn44152: Dulcose [outside] + PTSH-PHOSPHORYLATED [inside] = Galactitol 1-phosphate [inside] + Protein-Histidines [inside]
